Relations of Homo sapiens ASRGL1 in HumanCyc, through Pathway Commons
The pairs below are inferred automatically from reactions and complexes. Any citations are for those, not for the pair itself.

ASRGL1 catalyses a step that follows the step catalysed by ASNS [PMID 2564390, 19839645]; SLC38A5 [PMID 19839645].
ASRGL1 catalyses a step that precedes the step catalysed by ADSS1 [PMID 1592113, 15786719, 19839645, 22861376, 22891768, 24768817]; ADSS2 [PMID 1592113, 2004783, 15786719, 19839645, 22861376, 22891768 and 1 more]; ASNS [PMID 2564390, 19839645, 22861376, 22891768, 24768817]; ASPDH [PMID 19839645]; ASS1 [PMID 518841, 6766737, 17496144, 18263583, 18323623, 19006241 and 4 more]; CAD [PMID 19472, 2995985, 4684686, 8619816, 19839645, 22861376 and 2 more]; CPS1 [PMID 6249820, 7248316, 10347186, 11984834, 12853138, 19839645]; DARS1 [PMID 8449960, 19839645, 22861376, 22891768, 24768817]; DARS2 [PMID 19839645]; GLUL [PMID 8551033, 9359847, 19839645]; GMPR [PMID 19839645]; GMPR2 [PMID 19839645]; GNPDA1 [PMID 19839645]; GNPDA2 [PMID 19839645]; PAICS [PMID 2183217, 2253271, 17224163, 18388293, 19839645, 22861376 and 2 more].